MNXR193878: reaction in the MetaNetX namespace

Reaction: H(+) [side 1] + ADP [side 1] + sphingomyelin 33:1 [side 2] + phosphate [side 1] = ATP [side 1] + sphingomyelin 33:1 [side 1] + H2O [side 1]
Mass and charge balanced. Transport between compartments.
Compounds:
- H(+) (MNXM1; mnx:PROTON), H, charge 1, SMILES [H+]
- ADP (MNXM40333; chebi:456216), C10H12N5O10P2, charge -3, SMILES NC1=NC=NC2=C1N=CN2[C@@H]1O[C@H](COP(=O)([O-])OP(=O)([O-])[O-])[C@@H](O)[C@H]1O
- sphingomyelin 33:1 (MNXM730807; chebi:64585), C9H19N2O6P*2, charge 0, SMILES [*]C(=O)N[C@@H](COP(=O)([O-])OCC[N+](C)(C)C)[C@@H]([*])O
- phosphate (MNXM9; chebi:43474), HO4P, charge -2, SMILES [H]OP(=O)([O-])[O-]
- ATP (MNXM3; chebi:30616), C10H12N5O13P3, charge -4, SMILES NC1=NC=NC2=C1N=CN2[C@@H]1O[C@H](COP(=O)([O-])OP(=O)([O-])OP(=O)([O-])[O-])[C@@H](O)[C@H]1O
- H2O (WATER; mnx:WATER), H2O, charge 0, SMILES [H]O[H]
EC numbers: 7.6.2

The same reaction in each source database:
- MetaCyc RXN-22395: a sphingomyelin [inside] + ATP [inside] + H2O [inside] => a sphingomyelin [outside] + ADP [inside] + phosphate [inside] + H+ [inside]
